# Try10
Organism: Mus musculus

Receptors in cell-cell communication lists:
1. F2r (Proteinase-activated receptor 1): listed by CellChatDB v2, LIANA mouse consensus; PARs signalling; secreted signaling; KEGG: mmu04080
2. F2rl1 (Proteinase-activated receptor 2): listed by CellChatDB v2, LIANA mouse consensus; PARs signalling; secreted signaling; KEGG: mmu04080
3. F2rl2 (Proteinase-activated receptor 3): listed by CellChatDB v2, LIANA mouse consensus; PARs signalling; secreted signaling; KEGG: mmu04080
4. F2rl3 (Proteinase-activated receptor 4): listed by CellChatDB v2, LIANA mouse consensus; PARs signalling; secreted signaling; KEGG: mmu04080
5. Pard3 (Partitioning defective 3 homolog): listed by CellChatDB v2, LIANA mouse consensus; PARs signalling; secreted signaling; KEGG: mmu04080